CCM2: innate immunity interactions
Curated in InnateDB. Organism: Homo sapiens.

CCM2 interacts with KRIT1 (physical association). fluorescent resonance energy transfer, fibroblast, kidney, PMID 16037064; anti tag coimmunoprecipitation, kidney cell line, PMID 16037064
Complex of 3 interactors (physical association). anti tag coimmunoprecipitation, kidney cell line, PMID 16037064